Pathway: L-methionine biosynthesis via de novo pathway
Organism: Synechocystis sp. (strain ATCC 27184 / PCC 6803 / Kazusa)

Class: Amino-acid biosynthesis

Sub-pathway: L-homoserine from L-aspartate
Step 2 of 3: Aspartate-semialdehyde dehydrogenase, gene asd (slr0549), UniProt Q55512, EC 1.2.1.11
  L-aspartate 4-semialdehyde + phosphate + NADP(+) = 4-phospho-L-aspartate + NADPH + H(+) [RHEA:24284]
  Function: Catalyzes the NADPH-dependent formation of L-aspartate-semialdehyde (L-ASA) by the reductive dephosphorylation of L-aspartyl-4-phosphate.
Step 3 of 3: Homoserine dehydrogenase, gene hom (sll0455), UniProt P52986, EC 1.1.1.3
  L-aspartate 4-semialdehyde + NADPH + H(+) => L-homoserine + NADP(+) [RHEA:15761]
  L-aspartate 4-semialdehyde + NADH + H(+) => L-homoserine + NAD(+) [RHEA:15757]
  Cofactors: a metal cation
  Evidence for the pathway: by similarity

Sub-pathway: L-methionine from L-homocysteine (MetH route)
Step 1 of 1: Methionine synthase, gene metH (slr0212), UniProt Q55786, EC 2.1.1.13
  (6S)-5-methyl-5,6,7,8-tetrahydrofolate + L-homocysteine = (6S)-5,6,7,8-tetrahydrofolate + L-methionine [RHEA:11172]
  Cofactors: methylcob(III)alamin, Zn(2+)
